Pathway figure: PPI network analysis according to STRING database and KEGG pathway enriched in DEPs in the groups of (A) MRC vs
Paper: Early Solid Diet Supplementation Influences the Proteomics of Rumen Epithelium in Goat Kids. Yimin Zhuang, et al. Biology (Basel). 2023 May;12(5). PMC10215584, F5
Possible Homo sapiens genes, matched automatically to the figure's text: MRO, PLIN4, LAMA4, HMGCS2, MANBA, HMGCL, ACAA2, PRKCB, GALNS, TPM2, COL3A1, SLC26A3, HMOX2, THRB, AKT2

Caption: PPI network analysis according to STRING database and KEGG pathway enriched in DEPs in the groups of (A) MRC vs. MRO and (B) MCA vs. MRO
